A drug

## Properties
* Formula: C16H15N5O7S2
* Exact mass: 453.0413
* Mol weight: 453.45

## Efficacy
* Antibacterial, Cell wall biosynthesis inhibitor

## Targets
* penicillin binding protein

## Pathways of the targets
* Peptidoglycan biosynthesis (ko00550)

## Class
* Antibacterial
* DG01710  beta-Lactam antibiotic
* DG01714  Cephalosporin skeleton group
* DG01488  Cephem
* DG01776  Third-generation cephalosporin
* DG01804  Oxyimino beta-lactam

Name of this drug: Cefixime (INN)
KEGG drug D00258

## Classification
* Anatomical Therapeutic Chemical (ATC) classification > J ANTIINFECTIVES FOR SYSTEMIC USE > J01 ANTIBACTERIALS FOR SYSTEMIC USE > J01D OTHER BETA-LACTAM ANTIBACTERIALS > J01DD Third-generation cephalosporins > J01DD08 Cefixime
* Drug groups > Antibacterial > DG01710  beta-Lactam antibiotic > DG01714  Cephalosporin skeleton group > DG01488  Cephem > DG00577  Cefixime
* Drug groups > Antibacterial > DG01776  Third-generation cephalosporin > DG00577  Cefixime
* Drug groups > Antibacterial > DG01804  Oxyimino beta-lactam > DG00577  Cefixime
* Antimicrobials > Antibacterials > Cell wall biosynthesis inhibitor, beta-lactam > Third-generation cephalosporin

## Comment
* Same as: C06881
* ATC code: J01DD08
* Chemical structure group: DG00577
* Product (DG00577): D07640<JP/US>

## Cross-references
* CAS: 79350-37-1
* PubChem: 7847324
* PDB-CCD: C04[PDBj]
* LigandBox: D00258
* NIKKAJI: J22.201A
